N-acetylmuramate degradation in Staphylococcus aureus (strain MW2)

Class: Amino-sugar metabolism

Member: N-acetylmuramic acid 6-phosphate etherase, gene murQ (MW0165), UniProt Q7A1Y2, EC 4.2.1.126
  N-acetyl-D-muramate 6-phosphate + H2O = N-acetyl-D-glucosamine 6-phosphate + (R)-lactate [RHEA:26410]
  Function: Specifically catalyzes the cleavage of the D-lactyl ether substituent of MurNAc 6-phosphate, producing GlcNAc 6-phosphate and D-lactate.
  Evidence for the pathway: by sequence model
